Subunit: ADAM10
Organism: Homo sapiens

Complexes listed under this subunit:
- ADAM10 x4 [PDB; PDB:6be6]
- ADAM10, TSPAN15 [PDB; PDB:8esv]